KEGG pathway analysis of the p53 signaling pathway regulated by PCA
Phellinus gilvus-derived protocatechualdehyde induces G0/G1 phase arrest and apoptosis in murine B16-F10 cells. Shi Zhong, et al. Mol Med Rep. 2020 Mar;21(3):1107-1114. PMC7002996, Figure 5

KEGG pathway analysis of the p53 signaling pathway regulated by PCA. Copyright permission was granted by Kanehisa Laboratories to adapt a KEGG pathway map for this figure. PCA, protocatechualdehyde.

Text mining of the figure suggests these Homo sapiens genes: CDK4, ATM, ATR, FAS, BID, BAX, MYC, CASP3, PIGS, MDM2, PERP, AIFM2, TSC2, PTEN, COP1, SIAH1
